Bacillus subtilis 168: enzymatic reactions outside pathways, EC 2.3

Source: BsubCyc

Reactions:
- OPC6-CoA + acetyl-CoA <=> OPC8-3-ketoacyl-CoA + coenzyme A (EC 2.3.1.16; RXN-10699)
   enzyme: acetyl-CoA C-acyltransferase, encoded by fadA (BSU32830)
- maltose + acetyl-CoA <=> acetylmaltose + coenzyme A (EC 2.3.1.79; MALTACETYLTRAN-RXN)
   enzyme: maltose O-acetyltransferase, encoded by maa (BSU40850)
- acetyl-CoA + dihydrolipoamide <=> coenzyme A + S-acetyldihydrolipoamide (EC 2.3.1.12; DIHYDLIPACETRANS-RXN)
   enzyme: pyruvate dehydrogenase (dihydrolipoamide acetyltransferase E2 subunit), encoded by pdhC (BSU14600)
   enzyme: acetoin dehydrogenase E2 component (dihydrolipoamide acetyltransferase), encoded by acoC (BSU08080)
   enzyme: branched-chain alpha-keto acid dehydrogenase E2 subunit (lipoamide acyltransferase), encoded by bkdB (BSU24030)
- glutathione + a proteinogenic amino acid <=> L-cysteinyl-glycine + an α-(γ-L-glutamyl)-L-amino acid (EC 2.3.2.2; RXN-6601)
   enzyme: membrane bound gamma-glutamyltranspeptidase, encoded by ggt (BSU18410)
- jasmonoyl-CoA + acetyl-CoA <=> OPC4-3-ketoacyl-CoA + coenzyme A (EC 2.3.1.16; RXN-10701)
   enzyme: acetyl-CoA C-acyltransferase, encoded by fadA (BSU32830)
- a 2-deoxystreptamine antibiotic + acetyl-CoA <=> an N3-acetyl-2-deoxystreptamine antibiotic + coenzyme A (EC 2.3.1.81; AMINOGLYCOSIDE-N3-ACETYLTRANSFERASE-RXN)
   enzyme: aminoglycoside N3'-acetyltransferase, encoded by yokD (BSU21630)
- spermidine + acetyl-CoA <=> N1-acetylspermidine + H+ + coenzyme A (EC 2.3.1.57; SPERMACTRAN-RXN)
   enzyme: spermine/spermidine acetyltransferase, encoded by bltD (BSU26600); evidence: experimental, PMID 10359661
- spermine + acetyl-CoA <=> H+ + N1-acetylspermine + coenzyme A (EC 2.3.1.57; RXN-9939)
   enzyme: spermine/spermidine acetyltransferase, encoded by bltD (BSU26600); evidence: experimental, PMID 9083003, 10359661
   enzyme: spermine acetyltransferase, encoded by paiA (BSU32150); evidence: experimental, PMID 16210326
- phosphinothricin + acetyl-CoA <=> H+ + coenzyme A + N-acetylphosphinothricin (EC 2.3.1.183; RXN-9382)
   enzyme: putative phosphinothricin acetyltransferase, encoded by ywnH (BSU36560)
- OPC4-CoA + acetyl-CoA <=> OPC6-3-ketoacyl-CoA + coenzyme A (EC 2.3.1.16; RXN-10700)
   enzyme: acetyl-CoA C-acyltransferase, encoded by fadA (BSU32830)
- a ribosomal protein-L-alanine + acetyl-CoA <=> a ribosomal protein-N-acetyl-L-alanine + coenzyme A (EC 2.3.1.128; 2.3.1.128-RXN)
   enzyme: putative ribosomal-protein-alanine N-acetyltransferase, encoded by yjcK (BSU11890)
   enzyme: ribosomal protein S18 alanine N-acetyltransferase, encoded by rimI (BSU05930)
- an acyl-[acyl-carrier protein] + a malonyl-[acp] + H+ <=> a 3-oxoacyl-[acyl-carrier protein] + CO2 + a soluble [acyl-carrier protein] (EC 2.3.1.41; 2.3.1.41-RXN)
   enzyme: beta-ketoacyl-acyl carrier protein synthase III, encoded by fabHB (BSU10170), fabHA (BSU11330)
   enzyme: beta-ketoacyl-acyl carrier protein synthase II, encoded by fabF (BSU11340)
- a 5-L-glutamyl-[peptide] + an amino acid <=> an α-(5-L-glutamyl)-amino acid + a peptide (EC 2.3.2.2; GAMMA-GLUTAMYLTRANSFERASE-RXN)
   enzyme: membrane bound gamma-glutamyltranspeptidase, encoded by ggt (BSU18410); evidence: experimental, PMID 8763966
- a 2,3,4-saturated 2-lysophosphatidate + a 2,3,4-saturated fatty acyl-[acp] <=> a 2,3,4-saturated 1,2-diacyl-sn-glycerol 3-phosphate + a soluble [acyl-carrier protein] (EC 2.3.1.51; RXN0-5514)
   enzyme: 1-acylglycerol-phosphate (1-acyl-G3P) acyltransferase, encoded by plsC (BSU09540)
- a soluble [acyl-carrier protein] + malonyl-CoA <=> coenzyme A + a malonyl-[acp] (EC 2.3.1.86, 2.3.1.85, 2.3.1.39; MALONYL-COA-ACP-TRANSACYL-RXN)
   enzyme: malonyl-CoA-acyltransferase involved in polyketide synthesis, encoded by pksC (BSU17100)
   enzyme: malonyl CoA:acyl carrier protein transacylase, encoded by fabD (BSU15900)
- an alkylamine + a [protein]-L-glutamine <=> ammonium + a protein-N5-alkylglutamine (EC 2.3.2.13; 2.3.2.13-RXN)
   enzyme: protein-glutamine gamma-glutamyltransferase (transglutaminase), encoded by tgl (BSU31270)
